# N-Formylderivatives
KEGG compound C06049

[Properties]
  Formula: CH2NOR

[Pathways]
  Glyoxylate and dicarboxylate metabolism (map00630)
  Metabolic pathways (map01100)

[Cross-references]
  PubChem: 8320
